NEB mutation
KEGG variant 4703v1, Homo sapiens
Type: Loss of function
Gene: NEB  nebulin isoform 2

Variations
* mutations; OmimVar: 161650

Networks
* Cytoskeleton in muscle cells (nt06539)

Diseases
* Nemaline myopathy (H00698)
* Arthrogryposis multiplex congenita (H02299)

References
* Laitila J and Wallgren-Pettersson C. Recent advances in nemaline myopathy. Neuromuscul Disord 31:955-967 (2021) PMID:34561123
* Yonath H et al. Carrier state for the nebulin exon 55 deletion and abnormal prenatal ultrasound findings as potential signs of nemaline myopathy. Prenat Diagn 32:70-4 (2012) PMID:22367672
